Reaction: ADP + (Z)-3-Bromo-phosphoenolpyruvate <-> ATP + 3-Bromopyruvate (SABIO-RK)

Oryctolagus cuniculus: pyruvate kinase (EC 2.7.1.40).
  (Z)-3-Bromo-phosphoenolpyruvate + ADP => ATP + 3-Bromopyruvate; pH 7.4, 25 °C; Vmax/Km((Z)-3-Bromo-phosphoenolpyruvate) 483.3 s^-1 g^-1, concentration((Z)-3-Bromo-phosphoenolpyruvate) 0 to 0.002 M, Km((Z)-3-Bromo-phosphoenolpyruvate) 3.1e-06 M, concentration(Mn2+) 0.004 M, concentration(ADP) 0.001 M, Vmax 1.5e-06 katal g^-1
  (Z)-3-Bromo-phosphoenolpyruvate + ADP => ATP + 3-Bromopyruvate; pH 7.4, 25 °C; Vmax 4.767e-06 katal g^-1, concentration(Mg2+) 0.002 M, Km((Z)-3-Bromo-phosphoenolpyruvate) 8.3e-06 M, concentration((Z)-3-Bromo-phosphoenolpyruvate) 0 to 0.002 M, concentration(ADP) 0.001 M, Vmax/Km((Z)-3-Bromo-phosphoenolpyruvate) 575 s^-1 g^-1